# IL10R A/B
Organism: Homo sapiens

Ligands in cell-cell communication lists:
1. interleukin 10 (IL10): listed by Kirouac 2010